TFIIA complex
Homo sapiens, CORUM

TFIIA is a heterotrimer of an alpha (p35), a beta (p19) and a gamma subunit (p12). GTF2A1 encodes both the alpha and beta subunits. (PMID: 8224848)

Functions: nucleus; DNA-templated transcription initiation; regulation of DNA-templated transcription; regulation of RNA biosynthetic process
Cell line: HeLa cells
Purification: affinity chromatography technology
Reference: PMID 2247058

Subunits (2):
- GTF2A2 (general transcription factor IIA subunit 2): Transcription initiation factor IIA subunit 2
- GTF2A1 (general transcription factor IIA subunit 1): Transcription initiation factor IIA subunit 1
